Reaction class: C8x-C8y:*-O1a:C8x+C8y-C8x+C8y; C8x-C8y:*-O1a:C8x+C8y-C8x+C8y; C8x-C8y:*-O1a:C8x+C8y-C8x+C8y
KEGG reaction class RC02393 (atom-type changes at the reaction centre, the different atoms and the matched atoms)

## Substrate-product pairs
N1,N5,N10-Tricoumaroyl spermidine / N1,N5,N10-Tricaffeoyl spermidine
N1,N5,N10-Triferuloyl spermidine / N1,N5,N10-Tri(hydroxyferuloyl) spermidine

## Reactions
N1,N5,N10-Tricoumaroyl spermidine <=> N1,N5,N10-Tricaffeoyl spermidine (R08984)
N1,N5,N10-Triferuloyl spermidine <=> N1,N5,N10-Tri(hydroxyferuloyl) spermidine (R08986)

## Pathways
Phenylpropanoid biosynthesis (rn00940)
Biosynthesis of secondary metabolites (rn01110)

## Orthologs
cytochrome P450 family 98 subfamily A8 [EC:1.14.13.-] (K15506)
cytochrome P450 family 98 subfamily A9 [EC:1.14.13.-] (K23662)
